Polythiazide Action Pathway
Source: PathBank, through Pathway Commons. Organism: Homo sapiens.
Genes (36): ATP1A1, ATP1A2, ATP1A3, ATP1A4, ATP1B1, ATP1B2, ATP1B3, CLCNKA, CLIC2, FXYD2, HCN4, SCN5A, SCNN1A, SCNN1B, SCNN1D, SCNN1G, SLC12A1, SLC12A3, SLC12A6, SLC14A2, SLC1A1, SLC22A2, SLC22A6, SLC38A4, SLC3A1, SLC3A2, SLC4A1, SLC6A20, SLC7A5, SLC7A6, SLC7A7, SLC7A8, SLC7A9, SNTA1, SNTB1, SNTB2
Small molecules (12): L-alpha-amino acid; L-cysteine; Polythiazide; amino acid; chloride; hydrogencarbonate; organic anion; organic cation; potassium(1+); proline; sodium(1+); urea
The pairs below are inferred automatically from reactions and complexes. Any citations are for those, not for the pair itself.

Binary relations derived from the pathway's reactions:
Each of ATP1A1, ATP1A2, ATP1A3, ATP1A4, ATP1B1, ATP1B2, ATP1B3 catalyses a step that precedes the step catalysed by SCN5A, SCNN1A, SCNN1B, SCNN1D, SCNN1G [PMID 1309946, 1325650, 2430951, 2477373, 2559024, 2838329 and 51 more]; SLC12A1 [PMID 2430951, 2477373, 2559024, 2838329, 7629105, 8640224 and 17 more]; SLC12A3 [PMID 2430951, 2477373, 2559024, 2838329, 8528245, 8670281 and 16 more]; SLC12A6 [PMID 2430951, 2477373, 2559024, 2838329, 8663127, 8798450 and 20 more]; SLC1A1 [PMID 2430951, 2477373, 2559024, 2838329, 7521911, 7791878 and 22 more]; SLC38A4 [PMID 1348489, 1376926, 7534987, 8833915, 8954799, 9159180 and 12 more]; SLC3A2 [PMID 1348489, 1376926, 2430951, 2477373, 2559024, 2838329 and 31 more]; SLC6A20 [PMID 2430951, 2477373, 2559024, 2838329, 8798450, 8833915 and 16 more]; SLC7A6 [PMID 2430951, 2477373, 2559024, 2838329, 8798450, 8833915 and 16 more]; SLC7A7 [PMID 2430951, 2477373, 2559024, 2838329, 8798450, 8833915 and 19 more]; SNTA1, SNTB1, SNTB2.
CLCNKA catalyses a step that precedes the step catalysed by SLC12A1 [PMID 1315307, 1321750, 1379744, 1664410, 1849271, 2155780 and 51 more]; SLC12A3 [PMID 1315307, 1321750, 1379744, 1664410, 1849271, 2155780 and 51 more]; SLC6A20.
CLIC2 catalyses a step that precedes the step catalysed by SLC12A1, SLC12A3, SLC6A20.
FXYD2 catalyses a step that precedes the step catalysed by SCN5A, SCNN1A, SCNN1B, SCNN1D, SCNN1G [PMID 1309946, 1325650, 2430951, 2477373, 2559024, 2838329 and 51 more]; SLC12A1 [PMID 2430951, 2477373, 2559024, 2838329, 7629105, 8640224 and 11 more]; SLC12A3 [PMID 2430951, 2477373, 2559024, 2838329, 8528245, 8798450 and 11 more]; SLC12A6 [PMID 2430951, 2477373, 2559024, 2838329, 8663127, 8798450 and 13 more]; SLC1A1 [PMID 2430951, 2477373, 2559024, 2838329, 7521911, 7791878 and 18 more]; SLC38A4, SNTA1, SNTB1, SNTB2; SLC3A2, SLC7A7 [PMID 2430951, 2477373, 2559024, 2838329, 8798450, 8918259 and 13 more]; SLC6A20 [PMID 2430951, 2477373, 2559024, 2838329, 8798450, 8918259 and 9 more]; SLC7A6 [PMID 2430951, 2477373, 2559024, 2838329, 8798450, 8918259 and 9 more].
HCN4 catalyses a step that precedes the step catalysed by SCN5A, SCNN1A, SCNN1B, SCNN1D, SCNN1G, SLC12A3, SLC12A6, SLC1A1, SLC38A4, SLC3A2, SLC6A20, SLC7A6, SLC7A7, SNTA1, SNTB1, SNTB2; SLC12A1 [PMID 7629105, 8640224, 9023774, 9230439, 9355073, 9452476 and 55 more].
Each of SCN5A, SCNN1A, SCNN1B, SCNN1D, SCNN1G catalyses a step that precedes the step catalysed by ATP1A1, ATP1A2, ATP1A3, ATP1A4, ATP1B1, ATP1B2, ATP1B3, FXYD2 [PMID 1309946, 1325650, 2430951, 2477373, 2559024, 2838329 and 51 more]; HCN4.
SLC12A1 catalyses a step that precedes the step catalysed by ATP1A1, ATP1A2, ATP1A3, ATP1A4, ATP1B1, ATP1B2, ATP1B3 [PMID 2430951, 2477373, 2559024, 2838329, 7629105, 8640224 and 15 more]; CLCNKA [PMID 1315307, 1321750, 1379744, 1664410, 1849271, 2155780 and 49 more]; CLIC2; FXYD2 [PMID 2430951, 2477373, 2559024, 2838329, 7629105, 8640224 and 9 more]; HCN4 [PMID 7629105, 8640224, 9023774, 9230439, 9452476, 9831708 and 53 more]; SLC12A6 [PMID 7629105, 8640224, 8663127, 10187864, 10347194, 10600773 and 7 more].
SLC12A3 catalyses a step that precedes the step catalysed by ATP1A1, ATP1A2, ATP1A3, ATP1A4, ATP1B1, ATP1B2, ATP1B3 [PMID 2430951, 2477373, 2559024, 2838329, 8528245, 8670281 and 14 more]; CLCNKA [PMID 1315307, 1321750, 1379744, 1664410, 1849271, 2155780 and 49 more]; CLIC2, HCN4; FXYD2 [PMID 2430951, 2477373, 2559024, 2838329, 8528245, 8798450 and 9 more]; SLC12A6 [PMID 8528245, 8663127, 8670281, 8812482, 10187864, 10347194 and 7 more].
SLC12A6 catalyses a step that precedes the step catalysed by ATP1A1, ATP1A2, ATP1A3, ATP1A4, ATP1B1, ATP1B2, ATP1B3 [PMID 2430951, 2477373, 2559024, 2838329, 8663127, 8798450 and 19 more]; FXYD2 [PMID 2430951, 2477373, 2559024, 2838329, 8663127, 8798450 and 12 more]; HCN4; SLC12A1 [PMID 7629105, 8640224, 8663127, 9355073, 9585600, 10187864 and 8 more]; SLC12A3 [PMID 8528245, 8663127, 8670281, 8812482, 10187864, 10347194 and 8 more]; SLC6A20 [PMID 8663127, 10187864, 10347194, 10600773, 12657561, 12739168 and 6 more].
SLC1A1 catalyses a step that precedes the step catalysed by ATP1A1, ATP1A2, ATP1A3, ATP1A4, ATP1B1, ATP1B2, ATP1B3 [PMID 2430951, 2477373, 2559024, 2838329, 7521911, 7791878 and 19 more]; FXYD2 [PMID 2430951, 2477373, 2559024, 2838329, 7521911, 7791878 and 15 more]; HCN4.
SLC38A4 catalyses a step that precedes the step catalysed by ATP1A1, ATP1A2, ATP1A3, ATP1A4, ATP1B1, ATP1B2, ATP1B3 [PMID 1348489, 1376926, 7534987, 8833915, 8954799, 9159180 and 12 more]; FXYD2, HCN4.
SLC3A2 catalyses a step that precedes the step catalysed by ATP1A1, ATP1A2, ATP1A3, ATP1A4, ATP1B1, ATP1B2, ATP1B3 [PMID 1348489, 1376926, 2430951, 2477373, 2559024, 2838329 and 27 more]; FXYD2 [PMID 2430951, 2477373, 2559024, 2838329, 8798450, 8918259 and 9 more]; HCN4.
SLC6A20 catalyses a step that precedes the step catalysed by ATP1A1, ATP1A2, ATP1A3, ATP1A4, ATP1B1, ATP1B2, ATP1B3 [PMID 2430951, 2477373, 2559024, 2838329, 8798450, 8833915 and 15 more]; CLCNKA, CLIC2, HCN4; FXYD2 [PMID 2430951, 2477373, 2559024, 2838329, 8798450, 8918259 and 8 more]; SLC12A6 [PMID 8663127, 10187864, 10347194, 10600773, 12657561, 12739168 and 6 more].
SLC7A6 catalyses a step that precedes the step catalysed by ATP1A1, ATP1A2, ATP1A3, ATP1A4, ATP1B1, ATP1B2, ATP1B3 [PMID 2430951, 2477373, 2559024, 2838329, 8798450, 8833915 and 16 more]; FXYD2 [PMID 2430951, 2477373, 2559024, 2838329, 8798450, 8918259 and 9 more]; HCN4.
SLC7A7 catalyses a step that precedes the step catalysed by ATP1A1, ATP1A2, ATP1A3, ATP1A4, ATP1B1, ATP1B2, ATP1B3 [PMID 2430951, 2477373, 2559024, 2838329, 8798450, 8833915 and 15 more]; FXYD2 [PMID 2430951, 2477373, 2559024, 2838329, 8798450, 8918259 and 9 more]; HCN4.
Each of SNTA1, SNTB1, SNTB2 catalyses a step that precedes the step catalysed by ATP1A1, ATP1A2, ATP1A3, ATP1A4, ATP1B1, ATP1B2, ATP1B3, FXYD2, HCN4.
Each of ATP1A1, ATP1A2, ATP1A3, ATP1A4, ATP1B1, ATP1B2, ATP1B3 controls transport of the chemical sodium(1+) [PMID 2430951, 2477373, 2559024, 2838329, 8798450, 8918259 and 7 more]; potassium(1+) [PMID 2430951, 2477373, 2559024, 2838329, 8798450, 8833915 and 10 more].
CLCNKA controls transport of the chemical chloride [PMID 1315307, 1321750, 1379744, 1664410, 1849271, 2155780 and 47 more].
CLIC2 controls transport of the chemical chloride.
FXYD2 controls transport of the chemical potassium(1+), sodium(1+) [PMID 2430951, 2477373, 2559024, 2838329, 8798450, 8918259 and 7 more].
HCN4 controls transport of the chemical sodium(1+); potassium(1+) [PMID 9023774, 9230439, 9452476, 9831708, 10025409, 10219239 and 51 more].
Each of SCN5A, SCNN1A, SCNN1B, SCNN1D, SCNN1G controls transport of the chemical sodium(1+) [PMID 1309946, 1325650, 7720699, 8626462, 8987816, 9037075 and 38 more].
SLC12A1 controls transport of the chemical chloride, potassium(1+) [PMID 7629105, 8640224, 10617769, 12657561, 12739168]; sodium(1+) [PMID 7629105, 8640224].
SLC12A3 controls transport of the chemical chloride [PMID 8528245, 8670281, 8812482, 12739168]; sodium(1+) [PMID 8528245, 8812482].
SLC12A6 controls transport of the chemical chloride, potassium(1+) [PMID 8663127, 10187864, 10347194, 10600773, 12106695, 12368912 and 3 more].
SLC14A2 controls transport of the chemical urea [PMID 2490366, 7989337, 8063771, 8559252, 8647271, 8806637 and 14 more].
SLC1A1 controls transport of the chemical L-alpha-amino acid; sodium(1+) [PMID 7521911, 7791878, 7859077, 7914198, 9108121, 11242046 and 2 more].
SLC22A2 controls transport of the chemical organic cation.
SLC22A6 controls transport of the chemical Polythiazide, organic anion.
SLC38A4 controls transport of the chemical L-alpha-amino acid, sodium(1+).
Each of SLC3A1, SLC7A9 controls transport of the chemical L-cysteine.
SLC3A2 controls transport of the chemical L-alpha-amino acid, amino acid; sodium(1+) [PMID 9878049, 10903140].
SLC4A1 controls transport of the chemical hydrogencarbonate [PMID 2594752, 3015590, 7506871, 7530501, 7683425, 7923606 and 11 more].
SLC6A20 controls transport of the chemical chloride [PMID 15632147, 18195088, 18400692, 19184091, 19657969]; proline; sodium(1+) [PMID 15632147].
Each of SLC7A5, SLC7A8 controls transport of the chemical amino acid.
Each of SLC7A6, SLC7A7 controls transport of the chemical L-alpha-amino acid; sodium(1+) [PMID 9878049, 10903140].
Each of SNTA1, SNTB1, SNTB2 controls transport of the chemical sodium(1+).
Found in complexes with one another: ATP1A1, ATP1A2, ATP1A3, ATP1A4, ATP1B1, ATP1B2, ATP1B3, FXYD2 [PMID 14681455, 18075585, 19542013, 21228272, 25772291, 35803952 and 1 more].
Found in complexes with one another: SLC3A2, SLC7A5 [PMID 9751058, 14681455, 30867591, 33758168].
Found in complexes with one another: SLC3A2, SLC7A6 [PMID 10903140, 11311135, 14681455, 23940088, 36830670].
Found in complexes with one another: SLC3A2, SLC7A7 [PMID 9878049, 11311135, 14681455, 23940088, 36830670].
Found in complexes with one another: SLC3A2, SLC7A8 [PMID 11507094, 14681455, 33758168, 36310334].
Found in complexes with one another: SCNN1A, SCNN1B, SCNN1D, SCNN1G [PMID 7499195, 12136275, 14681455, 15821171, 16423824, 21775436 and 1 more].
Found in complexes with one another: SLC3A1, SLC7A9 [PMID 14681455, 32494597, 32817565].